Reaction: NAD+ + Hydroxymalonate <-> NADH + H+ + Oxomalonate (SABIO-RK)

Geobacillus stearothermophilus: L-lactate dehydrogenase (EC 1.1.1.27).
  - H+ + NADH + Oxomalonate => Hydroxymalonate + NAD+; recombinant; pH 6, 25 °C; concentration(NADH) 0.0002 M, kcat/Km(Oxomalonate) 2.1e+04 M^-1 s^-1, kcat 21 s^-1, concentration(Oxomalonate) 0.0001 to 0.04 M, concentration(unknown compound) 6e-08 to 2.6e-06 M, Km(Oxomalonate) 0.001 M
Geobacillus stearothermophilus: L-lactate dehydrogenase (EC 1.1.1.27), ldh (P00344). Source: Improved specificity toward substrates with positively charged side chains by site-directed mutagenesis of the L-lactate dehydrogenase of Bacillus stearothermophilus (PMID 7703235).
  - H+ + NADH + Oxomalonate => Hydroxymalonate + NAD+; kcat/Km(Oxomalonate) 2800 M^-1 s^-1, Km(Oxomalonate) 0.0102 ± 0.0009 M, concentration(NADH) 0.0002 M, kcat 28 ± 1 s^-1, concentration(Oxomalonate) 0.00204 to 0.051 M
  - NADH + H+ + Oxomalonate => NAD+ + Hydroxymalonate; Km(Oxomalonate) 0.0114 ± 0.0006 M, concentration(Oxomalonate) 0.00228 to 0.057 M, kcat 9.5 ± 0.3 s^-1, concentration(NADH) 0.0002 M, kcat/Km(Oxomalonate) 830 M^-1 s^-1
Plasmodium falciparum: malate dehydrogenase (EC 1.1.1.37), Q6VVP7. Source: An alpha-proteobacterial type malate dehydrogenase may complement LDH function in Plasmodium falciparum. Cloning and biochemical characterization of the enzyme (PMID 15317584).
  - Oxomalonate + NADH + H+ => Hydroxymalonate + NAD+; rate law Michaelis-Menten; recombinant; pH 10.2; concentration(NADH) 0.0005 M, Km(Oxomalonate) 0.00544 ± 0.00057 M, kcat/Km(Oxomalonate) 1.2e+05 M^-1 s^-1, Vmax 0.06498 ± 0.0065 mol s^-1 g^-1, kcat 674 ± 35 s^-1